FADS2
Type: protein
Organism: Homo sapiens
Identifier: O95864
Protein name: Acyl-CoA 6-desaturase

Targets:
1. FADS2 up-regulates the quantity of arachidonoyl-CoA (small molecule) by chemical modification. PMID 15189125
2. FADS2 down-regulates the quantity of long-chain fatty acyl-CoA(4-) (small molecule) by chemical modification. PMID 15189125